Text mining of the figure suggests these Homo sapiens genes: ONECUT1, HES1, HNF1B, NEUROD1, MAFA, PAX6, NKX2-2, MNX1, HHEX, FOXA2, IAPP, GCK, HNF4A, NKX6-1, INS, PKLR, HNF4G, FOXA3, CASP3, NEUROG3, MAPT, PDX1, APOE, PAX4, PSEN1, BACE2, APP, TNF, SNCA, PSENEN, MME, NCSTN, BACE1

Caption: This pathway was found to be a significant regulator of sAPPβ. Proteins/genes are coloured based on their corresponding Z* values for sAPPα (A), and sAPPβ (B). Genes do not behave equally across the different readouts. For example, knock-down of NKX2-2 (black circle), which is a homeobox transcription factor, results in a significant decrease of sAPPβ (Z* = –12.3) but increases sAPPα (Z* = 2.4). Hence, the mechanism by which this pathway would favour the production of sAPPβ over sAPPα could potentially be mediated by this transcription factor. C. “Maturity onset diabetes of the young (MODY) (KEGG)” and "Alzheimer's disease" pathways (KEGG database). The network illustrates how proteins from these two pathways interact with/regulate each other. D. Two potential mechanisms by which sAPPβ levels can be lowered. One hypothetical mechanism could be via NKX2-2 regulation of APP processing via an insulin-mediated pathway. Knock-down of NKX2-2 would result in increased insulin levels leading to inhibition of caspase 3 activation and hence decreased cleavage of APP by caspase 3 at the BACE1 cleavage site[69–71]. Increased insulin levels have been associated with decreases of intracellular accumulation of Aβ levels, and caspase 3 has been shown to regulate APP processing via BACE1-related mechanisms [71–73]. Knock-down of caspase 3 in this study reduces sAPPβ levels. Although the insulin gene was not included in the screen, the knock-downs of NKX-2 and caspase 3 are consistent with known biology (i.e. reduction in levels of sAPPβ). An alternative hypothesis could be via HNF4A, a transcription factor previously characterized as binding to the BACE promoter [74]. Genes/proteins in the network are coloured by their corresponding sAPPβ Z* values.
Paper: Correction: Pathway-Based Analysis of Genome-Wide siRNA Screens Reveals the Regulatory Landscape of App Processing. Luiz Miguel Camargo, et al. PLoS One. 2015;10(6):e0129641. PMC4452181, Fig 4
Pathway figure: Correction: Pathway-Based Analysis of Genome-Wide siRNA Screens Reveals the Regulatory Landscape of App Processing
